A mathematical model (Saccharomyces cerevisiae)

Compartments: cell (size 1) GO:0005829; extracellular (size 1) GO:0005576

Species
- ADP: in cell; initial 1.29; CHEBI:16761; KEGG C00008
- ATP: in cell; initial 4.29; CHEBI:15422; KEGG C00002
- acetaldehyde: symbol AcAld; in cell; initial 0.178141; CHEBI:15343; KEGG C00084
- 1,3-bisphosphoglycerate: symbol BPG; in cell; initial 0.000736873; CHEBI:16001; KEGG C00236
- dihydroxyacetone phosphate: symbol DHAP; in cell; initial 0.290344; CHEBI:16108; KEGG C00111
- fructose 1,6-bisphosphate: symbol F16bP; in cell; initial 1.1458; CHEBI:28013; KEGG C05378
- fructose 6-phosphate: symbol F6P; in cell; initial 0.0588603; CHEBI:16084; KEGG C05345
- glucose 6-phosphate: symbol G6P; in cell; initial 0.193121; CHEBI:17665; KEGG C00668
- glyceraldehyde 3-phosphate: symbol GAP; in cell; initial 0.0789728; CHEBI:29052; KEGG C00118
- glucose [cell]: symbol GLC; initial 1.57; CHEBI:4167; KEGG C00031
- NAD: in cell; initial 1.50329; CHEBI:15846; KEGG C00003
- 2-phosphoglycerate: symbol P2G; in cell; initial 0.0169345; CHEBI:17835; KEGG C00631
- 3-phosphoglycerate: symbol P3G; in cell; initial 0.117456; CHEBI:17794; KEGG C00197
- phosphoenolpyruvate: symbol PEP; in cell; initial 0.152501; CHEBI:18021; KEGG C00074
- pyruvate: symbol PYR; in cell; initial 0.527118; CHEBI:15361; KEGG C00022
- AMP: in cell; initial 0.44; fixed; CHEBI:16027; KEGG C00020
- NADH: in cell; initial 0.0867097; fixed; CHEBI:16908; KEGG C00004
- ethanol: symbol EtOH; in cell; initial 55.4726; fixed; CHEBI:16236; KEGG C00469
- fructose 2,6-bisphosphate: symbol F26bP; in cell; initial 0.003; fixed; CHEBI:28602; KEGG C00665
- glucose [extracellular]: symbol GLCx; initial 74; fixed; CHEBI:4167; KEGG C00031
- glycerol: symbol GLY; in cell; initial 0.15; fixed; CHEBI:17754; KEGG C00116
- succinate: symbol SUC; in cell; initial 0; fixed; CHEBI:30031; KEGG C00042
- trehalose: symbol TRH; in cell; initial 0.00384697; fixed; CHEBI:16551; KEGG C01083
- glycogen: in cell; initial 0; fixed; CHEBI:28087; KEGG C00182
- ADH1: in cell; initial 0.0409771; fixed
- ADH5: in cell; initial 0.0010625; fixed
- CDC19: in cell; initial 0.512098; fixed
- ENO1: in cell; initial 0.171593; fixed
- ENO2: in cell; initial 0.493612; fixed
- FBA1: in cell; initial 0.0367018; fixed
- GLK1: in cell; initial 0.0112717; fixed
- GPM1: in cell; initial 0.1825; fixed
- HXK1: in cell; initial 0.00419519; fixed
- HXK2: in cell; initial 0.0153328; fixed
- PDC1: in cell; initial 0.266953; fixed
- PDC5: in cell; initial 0.00308869; fixed
- PDC6: in cell; initial 0.00163522; fixed
- PFK1: in cell; initial 0.0116963; fixed
- PFK2: in cell; initial 0.00975916; fixed
- PGI1: in cell; initial 0.0345727; fixed
- PGK1: in cell; initial 0.0644142; fixed
- PYK2: in cell; initial 0.00151748; fixed
- TDH1: in cell; initial 0.0877162; fixed
- TDH2: in cell; initial 0; fixed
- TDH3: in cell; initial 1.0511; fixed
- TPI1: in cell; initial 0.0735895; fixed

Reactions
1. alcohol dehydrogenase (biochemical reaction): acetaldehyde + NADH <=> ethanol + NAD
   modifiers: ADH1, ADH5, acetaldehyde, NADH, ethanol, NAD
   rate = cell * rmm_bb(AcAld, NADH, EtOH, NAD, Vmax, Kacald, Kiacald, Knadh, Kinadh, Ketoh, Kietoh, Knad, Kinad, Keq)
   with Vmax = 111.335 mM per second, Ketoh = 17 mM, Kinad = 0.92 mM, Keq = 14492.8, Knad = 0.17 mM, Knadh = 0.11 mM, Kinadh = 0.031 mM, Kacald = 1.11 mM, Kiacald = 1.1 mM, Kietoh = 90 mM
   KEGG R00754, EC 1.1.1.1, GO:0004022
2. adenylate kinase (biochemical reaction): 2 ADP <=> ATP + AMP
   modifiers: ADP, AMP, ATP
   rate = cell * rma(ADP * ADP, AMP * ATP, k, Keq)
   with k = 0.75 per mM per second, Keq = 0.45
   EC 2.7.4.3, GO:0004017, KEGG R00127
3. ATPase (biochemical reaction): ATP => ADP
   modifier: ATP
   rate = cell * imm1_np(ATP, Vmax, Katp)
   with Vmax = 1.13333 mM per second, Katp = 3 mM
   GO:0016887
4. enolase (biochemical reaction): 2-phosphoglycerate <=> phosphoenolpyruvate
   modifiers: ENO1, ENO2, 2-phosphoglycerate, phosphoenolpyruvate
   rate = cell * rmm1(P2G, PEP, Vmax, Kp2g, Kpep, Keq)
   with Vmax = 3.36 mM per second, Kp2g = 0.04 mM, Keq = 6.7, Kpep = 0.5 mM
   KEGG R00658, EC 4.2.1.11, GO:0004634
5. fructosebisphosphate aldolase (biochemical reaction): fructose 1,6-bisphosphate <=> dihydroxyacetone phosphate + glyceraldehyde 3-phosphate
   modifiers: FBA1, fructose 1,6-bisphosphate, dihydroxyacetone phosphate, glyceraldehyde 3-phosphate
   rate = cell * rmm_ub(F16bP, DHAP, GAP, Vmax, Kf16bp, Kdhap, Kgap, Kigap, Keq)
   with Vmax = 1.57817 mM per second, Kf16bp = 0.3 mM, Keq = 0.069 mM, Kdhap = 2 mM, Kgap = 2.4 mM, Kigap = 10 mM
   KEGG R01068, EC 4.1.2.13, GO:0004332
6. phosphoglyceromutase (biochemical reaction): 3-phosphoglycerate <=> 2-phosphoglycerate
   modifiers: GPM1, 3-phosphoglycerate, 2-phosphoglycerate
   rate = cell * rmm1(P3G, P2G, Vmax, Kp3g, Kp2g, Keq)
   with Vmax = 43.0833 mM per second, Kp3g = 1.2 mM, Keq = 0.19, Kp2g = 0.08 mM
   EC 5.4.2.1, GO:0004619, KEGG R01518
7. hexokinase [GLK1] (biochemical reaction): glucose [cell] + ATP <=> glucose 6-phosphate + ADP
   modifiers: GLK1 (raises the rate), glucose [cell], ATP, glucose 6-phosphate, ADP
   rate = cell * rmm2(GLC, ATP, G6P, ADP, GLK1 * kcat, Kglc, Katp, Kg6p, Kadp, Keq_HXK)
   with kcat = 0.0721 per second, Kglc = 0.0106 mM, Katp = 0.865 mM, Kg6p = 30 mM, Kadp = 0.23 mM
   KEGG R02848, EC 2.7.1.1, GO:0004396
8. hexokinase [HXK1] (biochemical reaction): glucose [cell] + ATP <=> glucose 6-phosphate + ADP
   modifiers: HXK1 (raises the rate), glucose [cell], ATP, glucose 6-phosphate, ADP
   rate = cell * rmm2(GLC, ATP, G6P, ADP, HXK1 * kcat, Kglc, Katp, Kg6p, Kadp, Keq_HXK)
   with kcat = 10.2 per second, Kglc = 0.15 mM, Katp = 0.293 mM, Kg6p = 30 mM, Kadp = 0.23 mM
   KEGG R02848, EC 2.7.1.1, GO:0004396
9. hexokinase [HXK2] (biochemical reaction): glucose [cell] + ATP <=> glucose 6-phosphate + ADP
   modifiers: HXK2 (raises the rate), glucose [cell], ATP, glucose 6-phosphate, ADP
   rate = cell * rmm2(GLC, ATP, G6P, ADP, HXK2 * kcat, Kglc, Katp, Kg6p, Kadp, Keq_HXK)
   with kcat = 63.1 per second, Kglc = 0.2 mM, Katp = 0.195 mM, Kg6p = 30 mM, Kadp = 0.23 mM
   KEGG R02848, EC 2.7.1.1, GO:0004396
10. pyruvate decarboxylase (biochemical reaction): pyruvate => acetaldehyde
   modifiers: PDC1, PDC5, PDC6, pyruvate
   rate = cell * hill(PYR, Vmax, Kpyr, nH)
   with Vmax = 14.2967 mM per second, Kpyr = 4.33 mM, nH = 1.9
   KEGG R00636, EC 4.1.1.1, GO:0004737
11. phosphofructokinase (biochemical reaction): ATP + fructose 6-phosphate => ADP + fructose 1,6-bisphosphate
   modifiers: AMP (raises the rate), fructose 2,6-bisphosphate (raises the rate), PFK1, PFK2, fructose 6-phosphate, ATP, fructose 1,6-bisphosphate, ADP
   rate = cell * pfk_keq(F6P, ATP, F16bP, ADP, AMP, F26bP, Vmax, gR, Kf6p, Katp, L0, Ciatp, Kiatp, Camp, Kamp, Cf26, Kf26, Cf16, Kf16, Catp, Kadp, Keq)
   with Vmax = 1.83333 mM per second, gR = 5.12, Kf6p = 0.1 mM, Katp = 0.71 mM, L0 = 0.66, Ciatp = 100, Kiatp = 0.65 mM, Camp = 0.0845, Kamp = 0.0995 mM, Cf26 = 0.0174, Kf26 = 0.000682 mM, Cf16 = 0.397, Kf16 = 0.111 mM, Catp = 3, Kadp = 1 mM, Keq = 800
   EC 2.7.1.11, GO:0003872, KEGG R00756
12. phosphoglucose isomerase (biochemical reaction): glucose 6-phosphate <=> fructose 6-phosphate
   modifiers: PGI1, glucose 6-phosphate, fructose 6-phosphate
   rate = cell * rmm1(G6P, F6P, Vmax, Kg6p, Kf6p, Keq)
   with Vmax = 17.6 mM per second, Kg6p = 1.4 mM, Keq = 0.29, Kf6p = 0.3 mM
   KEGG R00771, EC 5.3.1.9, GO:0004347
13. 3-phosphoglycerate kinase (biochemical reaction): ADP + 1,3-bisphosphoglycerate <=> ATP + 3-phosphoglycerate
   modifiers: PGK1, 1,3-bisphosphoglycerate, ADP, 3-phosphoglycerate, ATP
   rate = cell * rmm2(BPG, ADP, P3G, ATP, Vmax, Kbpg, Kadp, Kp3g, Katp, Keq)
   with Vmax = 259.22 mM per second, Keq = 3200, Kp3g = 0.53 mM, Katp = 0.3 mM, Kbpg = 0.003 mM, Kadp = 0.2 mM
   KEGG R01512, EC 2.7.2.3, GO:0004618
14. pyruvate kinase (biochemical reaction): ADP + phosphoenolpyruvate <=> ATP + pyruvate
   modifiers: CDC19, PYK2, phosphoenolpyruvate, ADP, pyruvate, ATP
   rate = cell * rmm2(PEP, ADP, PYR, ATP, Vmax, Kpep, Kadp, Kpyr, Katp, Keq)
   with Vmax = 16.6667 mM per second, Kpep = 0.14 mM, Kadp = 0.53 mM, Keq = 6500, Kpyr = 21 mM, Katp = 1.5 mM
   KEGG R00200, EC 2.7.1.40, GO:0004743
15. glyceraldehyde phosphate dehydrogenase (biochemical reaction): glyceraldehyde 3-phosphate + NAD <=> 1,3-bisphosphoglycerate + NADH
   modifiers: TDH1, TDH2, TDH3, glyceraldehyde 3-phosphate, NAD, 1,3-bisphosphoglycerate, NADH
   rate = cell * rmm2(GAP, NAD, BPG, NADH, Vmax, Kgap, Knad, Kbpg, Knadh, Keq)
   with Vmax = 19.2 mM per second, Kgap = 0.21 mM, Knad = 0.09 mM, Kbpg = 0.0098 mM, Knadh = 0.06 mM, Keq = 0.00533413
   KEGG R01061, EC 1.2.1.12, GO:0004365
16. triosephosphate isomerase (biochemical reaction): dihydroxyacetone phosphate <=> glyceraldehyde 3-phosphate
   modifiers: TPI1, dihydroxyacetone phosphate, glyceraldehyde 3-phosphate
   rate = cell * rma(DHAP, GAP, k, Keq)
   with k = 7500 per second, Keq = 0.045
   KEGG R01015, EC 5.3.1.1, GO:0004807
17. glycerol branch (biochemical reaction): dihydroxyacetone phosphate + NADH => NAD + glycerol
   modifiers: dihydroxyacetone phosphate, NADH, glycerol, NAD
   rate = cell * rmm2(DHAP, NADH, GLY, NAD, Vmax, Kdhap, Knadh, Kgly, Knad, Keq)
   with Vmax = 0.785167 mM per second, Kdhap = 0.4 mM, Knadh = 0.023 mM, Keq = 4300, Kgly = 1 mM, Knad = 0.93 mM
   KEGG R00842, KEGG R07298, EC 3.1.3.21, EC 1.1.1.8, GO:0006114
18. glycogen branch (biochemical reaction): ATP + glucose 6-phosphate => ADP + glycogen
   modifiers: ATP, glucose 6-phosphate
   rate = cell * ima(ATP * G6P, k)
   with k = 0.0148042 per mM per second
   GO:0005978
19. succinate branch (biochemical reaction): 3 NAD + 2 acetaldehyde => 3 NADH + succinate
   modifiers: acetaldehyde, NAD
   rate = cell * ima(AcAld * NAD, k)
   with k = 0.237257 per mM per second
   GO:0006105
20. trehalose branch (biochemical reaction): ATP + 2 glucose 6-phosphate => ADP + trehalose
   modifiers: ATP, glucose 6-phosphate
   rate = cell * ima(ATP * G6P, k)
   with k = 0.0059217 per mM per second
   GO:0005992
21. glucose transport (transport): glucose [extracellular] <=> glucose [cell]
   modifiers: glucose [extracellular], glucose [cell]
   rate = cell * fd(GLCx, GLC, Vmax, Kglc, Ki)
   with Vmax = 3.35 mM per second, Kglc = 0.9 mM, Ki = 0.91
   GO:0015758

Rules and equations
- AMP = max(sum_AXP - ATP - ADP, 0)
- NADH = max(sum_NAD - NAD, 0)
- energy_charge = (ATP + ADP / 2) / sum_AXP
- fit_conc = sqrt(((1 - DHAP * volume * NA / 3496987)^2 + (1 - F16bP * volume * NA / 13800392)^2 + (1 - F6P * volume * NA / 708930)^2 + (1 - G6P * volume * NA / 2326001)^2 + (1 - GAP * volume * NA / 951170)^2 + (1 - GLC * volume * NA / 18909525)^2 + (1 - PEP * volume * NA / 1836769)^2 + (1 - PYR * volume * NA / 6348755)^2 + (1 - sum_PXG * volume * NA / 1618640)^2) / 9)
- sum_PXG = P2G + P3G

Functions
- fd(S, P, V, K, Ki) = V * (S - P) / K / (1 + S / K + P / K + Ki * S / K * P / K)
- rmm2(S1, S2, P1, P2, V, KS1, KS2, KP1, KP2, Keq) = V * (S1 * S2 / (KS1 * KS2) - P1 * P2 / (KS1 * KS2 * Keq)) / ((1 + S1 / KS1 + P1 / KP1) * (1 + S2 / KS2 + P2 / KP2))
- rmm1(S, P, V, KS, KP, Keq) = V * (S / KS - P / (KS * Keq)) / (1 + S / KS + P / KP)
- rmm_ub(S, P1, P2, V, KS, KP1, KP2, KiP2, Keq) = V * (S / KS - P1 * P2 / (KS * Keq)) / (1 + S / KS + P1 / KP1 + P2 / KP2 + S * P2 / (KS * KiP2) + P1 * P2 / (KP1 * KP2))
- rma(S, P, k, Keq) = k * (S - P / Keq)
- hill(S, Vmax, KS, nH) = Vmax * (S / KS)^nH / (1 + (S / KS)^nH)
- rmm_bb(S1, S2, P1, P2, V, KS1, KiS1, KS2, KiS2, KP1, KiP1, KP2, KiP2, Keq) = V * (S1 * S2 / (KS1 * KiS2) - P1 * P2 / (KS1 * KiS2 * Keq)) / (1 + S2 / KiS2 + S1 * KS2 / (KiS2 * KS1) + P1 * KP2 / (KiP2 * KP1) + P2 / KiP2 + S1 * S2 / (KiS2 * KS1) + S2 * P1 * KP2 / (KiS2 * KiP2 * KP1) + S1 * P2 * KS2 / (KiS2 * KiP2 * KS1) + P1 * P2 / (KP1 * KiP2) + S1 * S2 * P1 / (KiS2 * KiP1 * KS1) + S1 * P1 * P2 / (KiS1 * KiP2 * KP1))
- ima(S, k) = k * S
- pfk_keq(F6P, ATP, F16bP, ADP, AMP, F26bP, Vmax, gR, Kf6p, Katp, L0, Ciatp, Kiatp, Camp, Kamp, Cf26, Kf26, Cf16, Kf16, Catp, Kadp, Keq) = Vmax * gR * F6P / Kf6p * ATP / Katp * (1 - F16bP * ADP / (F6P * ATP) / Keq) * (1 + F6P / Kf6p + ATP / Katp + gR * F6P / Kf6p * ATP / Katp + F16bP / Kf16 + ADP / Kadp + gR * F16bP / Kf16 * ADP / Kadp) / ((1 + F6P / Kf6p + ATP / Katp + gR * F6P / Kf6p * ATP / Katp + F16bP / Kf16 + ADP / Kadp + gR * F16bP / Kf16 * ADP / Kadp)^2 + L0 * ((1 + Ciatp * ATP / Kiatp) / (1 + ATP / Kiatp))^2 * ((1 + Camp * AMP / Kamp) / (1 + AMP / Kamp))^2 * ((1 + Cf26 * F26bP / Kf26 + Cf16 * F16bP / Kf16) / (1 + F26bP / Kf26 + F16bP / Kf16))^2 * (1 + Catp * ATP / Katp)^2)
- max(a, b) = (a + b + abs(a - b)) / 2
- imm1_np(S, V, KS) = V * S / KS / (1 + S / KS)

Parameters
Keq_HXK = 2000; NA (Avogadro constant) = 6.02214e+20 per mmol; sum_AXP = 6.02 mM; sum_NAD = 1.59 mM; volume = 2e-14 litre

Initial assignments
- ADH1 = 493540 / volume / NA
- ADH5 = 12797 / volume / NA
- CDC19 = 6167846 / volume / NA
- DHAP = 3496987 / volume / NA
- EtOH = 668127260 / volume / NA
- ENO1 = 2066714 / volume / NA
- ENO2 = 5945196 / volume / NA
- F16bP = 13800392 / volume / NA
- F6P = 708930 / volume / NA
- FBA1 = 442047 / volume / NA
- G6P = 2326001 / volume / NA
- GAP = 951170 / volume / NA
- GLC = 18909525 / volume / NA
- GPM1 = 2198082 / volume / NA
- GLK1 = 135760 / volume / NA
- HXK1 = 50528 / volume / NA
- HXK2 = 184673 / volume / NA
- PEP = 1836769 / volume / NA
- PYR = 6348755 / volume / NA
- PDC1 = 3215253 / volume / NA
- PDC5 = 37201 / volume / NA
- PDC6 = 19695 / volume / NA
- PFK1 = 140873 / volume / NA
- PFK2 = 117542 / volume / NA
- PGI1 = 416403 / volume / NA
- PGK1 = 775823 / volume / NA
- PYK2 = 18277 / volume / NA
- TRH = 46334 / volume / NA
- TDH1 = 1056478 / volume / NA
- TDH3 = 12659757 / volume / NA
- TPI1 = 886332 / volume / NA

This is Smallbone2013 - Glycolysis in S.cerevisiae - Iteration 03 (BioModels MODEL1303260003).

Organism: Saccharomyces cerevisiae

Smallbone2013 - Glycolysis in S.cerevisiae - Iteration 03
This model is described in the article:
A model of yeast glycolysis based on a consistent kinetic characterization of all its enzymes
Kieran Smallbone, Hanan L. Messiha, Kathleen M. Carroll, Catherine L. Winder, Naglis Malys, Warwick B. Dunn, Ettore Murabito, Neil Swainston, Joseph O. Dada, Farid Khan, Pınar Pir, Evangelos Simeonidis, Irena Spasić, Jill Wishart, Dieter Weichart, Neil W. Hayes, Daniel Jameson, David S. Broomhead, Stephen G. Oliver, Simon J. Gaskell, John E.G. McCarthy, Norman W. Paton, Hans V. Westerhoff, Douglas B. Kell, Pedro Mendes
FEBS Letters (in press)
Abstract:
We present an experimental and computational pipeline for the generation of kinetic models of metabolism, and demonstrate its application to glycolysis in Saccharomyces cerevisiae. Starting from an approximate mathematical model, we employ a “cycle of knowledge” strategy, identifying the steps with most control over flux. Kinetic parameters of the individual isoenzymes within these steps are measured experimentally under a standardised set of conditions. Experimental strategies are applied to establish a set of in vivo concentrations for isoenzymes and metabolites. The data are integrated into a mathematical model that is used to predict a new set of metabolite concentrations and reevaluate the control properties of the system. This bottom-up modelling study reveals that control over the metabolic network most directly involved in yeast glycolysis is more widely distributed than previously thought.